Key mechanisms regulating vascular smooth muscle tone
Genome-wide association studies and contribution to cardiovascular physiology. Patricia B. Munroe, et al. Physiol Genomics. 2015 Sep;47(9):365-375. PMC4556941, F2

Key mechanisms regulating vascular smooth muscle tone. Signaling events that promote vasoconstriction are indicated in red, and those that promote vasodilation are indicated in blue. The phosphophorylation (P) of myosin is a critical step in contraction of vascular smooth muscle. Vasoconstrictors such as angiotensin II and norepinephrine promote increased cystolic calcium concentration (Ca2+); this in turn activates myosin kinase leading to myosin-actin interactions leading to vasoconstriction of the vessel. SNP associations are observed in the genes indicated in the red text (AGT, angiotensinogen; ADRB1, beta 1 adrenergic receptor). Vasodilators such as atrial natriuretic peptide (ANP) and nitric oxide via cyclic guanosine monophosphate (cGMP) activate myosin phosphatase, which leads to dephosphorylation of myosin and relaxation. Further SNP associations have been found in this pathway, also indicated in red text [endothelial nitric oxide synthase (eNOS); ANP; guanylate cyclase α- and β-subunits (GUCYA and GUCY B, respectively)]. Genetic associations are also observed in the natriuretic peptide receptor-C (NPR-C) gene that, via a separate pathway, leads to vasodilation in vascular smooth muscle. Other abbreviations: AT1-R, angiotensin 1 receptor; CNP, c type natriuretic peptide; ANP-R, atrial natriuretic peptide receptor. Figure is adapted from Ref. .

Candidate Homo sapiens genes, from OCR of the figure and alias matching: CNP, AGT, ADRB1
Candidate Mus musculus genes, from OCR of the figure and alias matching: Cnp, Agt, Adrb1
